PEX11B: pathway-derived functional interactions
Reactome functional interaction network. Organism: Homo sapiens.

PEX11B is functionally linked, without direction, to [same complex, shared input] PEX19, PEX3.